Mir3092 (MGI:MGI:4834306)
Organism: Mus musculus
Type: Gene Ontology causal activity model

Annotated activities:
- Mir3092 acts causally upstream of or within cellular response to mechanical stimulus [PMID 25959411]